A tailoring enzyme of natural product biosynthesis.

Organism: Penicillium roqueforti (strain FM164)
Cofactors: Fe
CYP450 catalyzing benzylic C-H oxidation

Reaction 1: hydroxylation, monooxygenation, oxidation. Catalyzes benzylic C-H oxidation to alcohol
  CCCCC/C=C/CCc1cccc(O)c1C=O => CCCCCC=CC[C@@H](O)c1cccc(O)c1C=O (CYP450 catalyzing benzylic C-H oxidation) [intermediate]
  reaction SMARTS: [#6:1]1:[#6:5]:[#6:6]:[#6:4](-[#6:10]-[#6:11]-[#6:12]=[#6:13]-[#6:14]-[#6:15]-[#6:16]-[#6:17]-[#6:18]):[#6:2](-[#6:8]=[#8:9]):[#6:3]:1-[#8:7]>>[#6:1]1:[#6:5]:[#6:6]:[#6:4](-[#6@:10](/[#8])-[#6:11]-[#6:12]=[#6:13]-[#6:14]-[#6:15]-[#6:16]-[#6:17]-[#6:18]):[#6:2](-[#6:8]=[#8:9]):[#6:3]:1-[#8:7]
  evidence: Heterologous expression, Inference from genomic data and chemical structure; doi:10.1021/acs.orglett.5c00328
Reaction 2: oxidation. Catalyzes benzylic C-H oxidation to keton
  CCCCCC=CCC(O)c1cccc(O)c1C=O => CCCCCC=CCC(=O)c1cccc(O)c1C=O (CYP450 catalyzing benzylic C-H oxidation) [intermediate]
  reaction SMARTS: [#6:1]1:[#6:3](-[#8:7]):[#6:2](-[#6:8]=[#8:9]):[#6:4](-[#6:10](-[#6:11]-[#6:12]=[#6:13]-[#6:14]-[#6:15]-[#6:16]-[#6:17]-[#6:18])/[#8]):[#6:6]:[#6:5]:1>>[#6:1]1:[#6:3](-[#8:7]):[#6:2](-[#6:8]=[#8:9]):[#6:4](-[#6:10](-[#6:11]-[#6:12]=[#6:13]-[#6:14]-[#6:15]-[#6:16]-[#6:17]-[#6:18])=[#8]):[#6:6]:[#6:5]:1
  evidence: Heterologous expression, Inference from genomic data and chemical structure; doi:10.1021/acs.orglett.5c00328

References: doi:10.1021/acs.orglett.5c00328

The enzyme is RusF, Cytochrome P450 (MITE MITE0000306; uniprot W6R6G5, genpept CDM37407.1).